PRDM7: innate immunity interactions
Curated in InnateDB. Organism: Homo sapiens.

RORA interacts with PRDM7 (physical association). two hybrid, PMID 15604093